Pathway: AMP biosynthesis via de novo pathway
Organism: Mycobacterium ulcerans (strain Agy99)

Class: Purine metabolism

Sub-pathway: AMP from IMP
Step 1 of 2: Adenylosuccinate synthetase, gene purA (MUL_2834), UniProt A0PS01, EC 6.3.4.4
  IMP + L-aspartate + GTP = N(6)-(1,2-dicarboxyethyl)-AMP + GDP + phosphate + 2 H(+) [RHEA:15753]
  Cofactors: Mg(2+)
  Location: Cytoplasm
  Function: Plays an important role in the de novo pathway of purine nucleotide biosynthesis. Catalyzes the first committed step in the biosynthesis of AMP from IMP.
  Evidence for the pathway: by sequence model
